EC 5.3.1.8: mannose-6-phosphate isomerase (BRENDA) (part 4 of 4)
Reaction: D-mannose 6-phosphate = D-fructose 6-phosphate

Protein in Burkholderia cenocepacia: bifunctional enzyme with phosphomannose isomerase and guanosine diphosphate-D-mannose diphosphorylase activities [Sousa 2008]
Substrates and products in Burkholderia cenocepacia: D-Mannose 6-phosphate -> D-Fructose 6-phosphate [Sousa 2008]
Activators (+) in Burkholderia cenocepacia: Ca2+ (order of activation Mg2+ > Ca2+ > Mn2+ > Co2+ > Ni2+) [Sousa 2008]; Co2+ (order of activation Mg2+ > Ca2+ > Mn2+ > Co2+ > Ni2+) [Sousa 2008]; Mg2+ (order of activation Mg2+ > Ca2+ > Mn2+ > Co2+ > Ni2+) [Sousa 2008]; Mn2+ (Mg2+ > Ca2+ > Mn2+ > Co2+ > Ni2+) [Sousa 2008]; Ni2+ (order of activation Mg2+ > Ca2+ > Mn2+ > Co2+ > Ni2+) [Sousa 2008]
Inhibitors (-) in Burkholderia cenocepacia: Zn2+ (inhibitory to both phosphomannose isomerase and guanosine diphosphate-D-mannose diphosphorylase activities) [Sousa 2008]
KM in Burkholderia cenocepacia: 12.4 mM for D-mannose 6-phosphate (30°C, pH 7.6) [Sousa 2008]
Subunits in Burkholderia cenocepacia: x * 55716, calculated, x * 56000, SDS-PAGE [Sousa 2008]
Molecular weight in Burkholderia cenocepacia: 55716 Da (x * 55716, calculated, x * 56000, SDS-PAGE) [Sousa 2008]; 56000 Da (x * 55716, calculated, x * 56000, SDS-PAGE) [Sousa 2008]
pI in Burkholderia cenocepacia: 5.9 (calculated) [Sousa 2008]
Cloning in Burkholderia cenocepacia: expression in Escherichia coli [Sousa 2008]
Names used in Burkholderia cenocepacia: BceAJ [Sousa 2008]

Protein in Pyrococcus horikoshii: PH0925 (O58649) (bifunctional enzyme with mannose-6-phosphate isomerase and sugar-1-phosphate nucleotidylyltransferase activities, EC 5.3.1.8 and EC 2.7.7.13, respectively) [Akutsu 2015]
Substrates and products in Pyrococcus horikoshii: beta-D-mannose 6-phosphate -> beta-D-fructose 6-phosphate [Akutsu 2015]
Metals and ions in Pyrococcus horikoshii: Ca2+ (2 mM, maximum activity) [Akutsu 2015]; Co2+ (2 mM, about 80% of the activity with Cu2+) [Akutsu 2015]; Mn2+ (2 mM, about 55% of the activity with Cu2+) [Akutsu 2015]; absolute requirement for divalent cation [Akutsu 2015]
Inhibitors (-) in Pyrococcus horikoshii: EDTA (0.1 mM, about 50% inhibition) [Akutsu 2015]
KM in Pyrococcus horikoshii: 0.0986 mM for beta-D-mannose 6-phosphate (pH 7.6, 65°C) [Akutsu 2015]
Subunits in Pyrococcus horikoshii: x * 52900, SDS-PAGE [Akutsu 2015]; mannose-6-phosphate isomerase activity is abolished by deletion of the C-terminal 14 residues. The N-terminal region plays an important role in the solubility of the entire protein and in the acquisition of the correct structure [Akutsu 2015]
Molecular weight in Pyrococcus horikoshii: 52900 Da (x * 52900, SDS-PAGE) [Akutsu 2015]
Temperature optimum in Pyrococcus horikoshii: 95 °C [Akutsu 2015]
Names used in Pyrococcus horikoshii: PH0925 [Akutsu 2015]

Protein in Sus scrofa: studied in [Noltmann 1972, Wells 1994, Proudfoot 1994b]
Substrates and products in Sus scrofa: D-Mannose 6-phosphate -> D-Fructose 6-phosphate [Noltmann 1972, Wells 1994, Proudfoot 1994b]
Inhibitors (-) in Sus scrofa: erythrose 4-phosphate [Noltmann 1972, Proudfoot 1994b]; 1,10-phenanthroline [Proudfoot 1994b]; arabinose 5-phosphate [Proudfoot 1994b]; dithiothreitol [Proudfoot 1994b]; EDTA [Proudfoot 1994b]
KM in Sus scrofa: 0.17 mM for mannose 6-phosphate [Proudfoot 1994b]
Specific activity in Sus scrofa: 80 µmol/min/mg [Proudfoot 1994b]
Source tissue in Sus scrofa: erythrocyte [Noltmann 1972]; muscle (skeletal) [Noltmann 1972]
pH optimum in Sus scrofa: 6.5-8 [Proudfoot 1994b]

Protein in Thermus thermophilus KCCM 40879: studied in [Yeom 2011a]; TTHA1345 (Q5SIM4) [Yeom 2011b]
Substrates and products in Thermus thermophilus KCCM 40879: D-allose <=> D-psicose [Yeom 2011a]; D-Lyxose <=> D-Xylulose [Yeom 2011a]; D-ribose <=> D-ribulose [Yeom 2011a]; L-lyxose <=> L-xylulose [Yeom 2011a]; L-Mannose <=> L-Fructose [Yeom 2011a]; D-fructose 6-phosphate <=> D-mannose 6-phosphate [Yeom 2011b]; D-Mannose 6-phosphate <=> D-Fructose 6-phosphate (best substrate) [Yeom 2011b]; D-ribose 5-phosphate <=> D-ribulose 5-phosphate (very low activity) [Yeom 2011b]; no activity with D-glucose 6-phosphate and arabinose 5-phosphate [Yeom 2011b]

Protein in Aspergillus fumigatus: pmi1 (Q66WM4) (gene pmi1) [Fang 2009]
Natural substrates and products in Aspergillus fumigatus: D-Mannose 6-phosphate <=> D-Fructose 6-phosphate [Fang 2009]
Metals and ions in Aspergillus fumigatus: Zn2+ [Fang 2009]
Function in Aspergillus fumigatus: malfunction (uncoupling of the link between energy production and glycosylation by deletion of the pmi1 gene leads to phenotypes such as defects in cell wall integrity, abnormal morphology and reduced conidiation, overview) [Fang 2009]; metabolism (the enzyme catalyzes the first committed step in the synthesis of mannose-containing sugar chains and provides a link between glucose metabolism and mannosylation) [Fang 2009]
Variants in Aspergillus fumigatus: construction of a DELTApmi1 enzyme knockout mutant cell, that shows a significantly reduced growth rate at a high concentration of Man. Both inadequate and replete Man leads to an accumulation of intracellular Man-6-P and a reduction in the amount of alpha-glucan in the cell wall. Uncoupling of the link between energy production and glycosylation by deletion of the pmi1 gene leads to phenotypes such as defects in cell wall integrity, abnormal morphology and reduced conidiation, overview [Fang 2009]
pH optimum in Aspergillus fumigatus: 7.6 (assay at) [Fang 2009]
Temperature optimum in Aspergillus fumigatus: 37 °C (assay at) [Fang 2009]
Names used in Aspergillus fumigatus: Phosphomannose isomerase [Fang 2009]; Pmi1 [Fang 2009]

Protein in Oryza sativa Japonica Group: Q6H5C7, Os01g0127900 (Q9FTR6) [Hu 2016]
Substrates and products in Oryza sativa Japonica Group: D-Mannose 6-phosphate -> D-Fructose 6-phosphate [Hu 2016]
KM in Oryza sativa Japonica Group: 3.808 mM for D-mannose 6-phosphate (pH 7.5, 30°C) [Hu 2016]; 6.462 mM for D-mannose 6-phosphate (pH 7.5, 30°C) [Hu 2016]
Subunits in Oryza sativa Japonica Group: x * 44180, calculated from sequence [Hu 2016]; x * 46930, calculated from sequence [Hu 2016]
Cloning in Oryza sativa Japonica Group: expression in Escherichia coli [Hu 2016]
Application in Oryza sativa Japonica Group: synthesis (use as a selectable marker gene for transformation of Oryza sativa. In both Indica and Japonica subspecies, PMI expression can select and produce transgenic plants in a pattern similar to that of Escherichia coli PMI. The transgenic plants exhibit an accumulation of plant PMI transcripts and enhancement of the in vivo PMI activity. A gene of interest is successfully transformed into rice using the plant PMI as selectable marker gene) [Hu 2016]
Names used in Oryza sativa Japonica Group: Os01g0127900 [Hu 2016]; Os09g0389000 [Hu 2016]

Protein in Alcaligenes sp.: studied in [Li 2010]
Natural substrates and products in Alcaligenes sp.: D-Mannose 6-phosphate <=> D-Fructose 6-phosphate [Li 2010]
Specific activity in Alcaligenes sp.: 0.269 µmol/min/mg (enzyme activity in cells after 54 h growth on maltose) [Li 2010]; 0.306 µmol/min/mg (enzyme activity in cells after 54 h growth on sucrose) [Li 2010]; 0.313 µmol/min/mg (enzyme activity in cells after 54 h growth on glucose) [Li 2010]
Function in Alcaligenes sp.: metabolism (the enzyme is part of the biosynthetic pathway of sugar nucleotides essential for welan gum production in Alcaligenes sp., overview) [Li 2010]
Names used in Alcaligenes sp.: Phosphomannose isomerase [Li 2010]; PMI [Li 2010]

Protein in Placopecten magellanicus: studied in [Pichaud 2009]
Specific activity in Placopecten magellanicus: enzyme activity and metabolic parameters in different tissue at different reproductive stages in female and male animals, PMI shows no variability, overview [Pichaud 2009]
Source tissue in Placopecten magellanicus: digestive gland [Pichaud 2009]; gonad [Pichaud 2009]; enzyme activity and metabolic parameters in different tissue at different reproductive stages in female and male animals, PMI shows no variability, overview [Pichaud 2009]; muscle [Pichaud 2009]
pH optimum in Placopecten magellanicus: 7.6 (assay at) [Pichaud 2009]
Names used in Placopecten magellanicus: Phosphomannose isomerase [Pichaud 2009]

Protein in Brassica rapa subsp. chinensis: PMI2 (G1E7A7) (cultivar Suzhouqing) [Wang 2014]
Natural substrates and products in Brassica rapa subsp. chinensis: D-Mannose 6-phosphate -> D-Fructose 6-phosphate [Wang 2014]
Function in Brassica rapa subsp. chinensis: physiological function (isoform PMI2 overexpression in tobacco can increase tolerance to oxidative stress) [Wang 2014]
Source tissue in Brassica rapa subsp. chinensis: leaf [Wang 2014]
Cloning in Brassica rapa subsp. chinensis: expressed in Nicotiana tabacum transformed with Agrobacterium tumefaciens [Wang 2014]
Names used in Brassica rapa subsp. chinensis: Phosphomannose isomerase [Wang 2014]; PMI2 [Wang 2014]

Protein in Dehalococcoides mccartyi: studied in [Islam 2016]
Substrates and products in Dehalococcoides mccartyi: D-Mannose 6-phosphate -> D-Fructose 6-phosphate [Islam 2016]; no substrates: D-glucose 6-phosphate, D-fructose 6-phosphate [Islam 2016]
KM in Dehalococcoides mccartyi: 0.89 mM for D-mannose 6-phosphate (pH 7.5, 30°C) [Islam 2016]
kcat in Dehalococcoides mccartyi: 0.84 s-1 for D-mannose 6-phosphate (pH 7.5, 30°C) [Islam 2016]
kcat/KM in Dehalococcoides mccartyi: 0.96 mM-1 s-1 for D-mannose 6-phosphate (pH 7.5, 30°C) [Islam 2016]
Names used in Dehalococcoides mccartyi: KB1_0553 [Islam 2016]

Protein in Chlorella variabilis: CHLNCDRAFT_139231 (E1ZPT8) [Hu 2016]
Substrates and products in Chlorella variabilis: D-Mannose 6-phosphate -> D-Fructose 6-phosphate [Hu 2016]
KM in Chlorella variabilis: 1.625 mM for D-mannose 6-phosphate (pH 7.5, 30°C) [Hu 2016]
Subunits in Chlorella variabilis: x * 45850, calculated from sequence [Hu 2016]
Cloning in Chlorella variabilis: expression in Escherichia coli [Hu 2016]
Application in Chlorella variabilis: synthesis (use as a selectable marker gene for transformation of Oryza sativa. In both Indica and Japonica subspecies, PMI expression can select and produce transgenic plants in a pattern similar to that of Escherichia coli PMI. The transgenic plants exhibit an accumulation of plant PMI transcripts and enhancement of the in vivo PMI activity. A gene of interest is successfully transformed into rice using the plant PMI as selectable marker gene) [Hu 2016]
Names used in Chlorella variabilis: CHLNCDRAFT_139231 [Hu 2016]

Protein in Leishmania mexicana: pmi (Q9GRS9) [Garami 2001]
Natural substrates and products in Leishmania mexicana: D-fructose 6-phosphate <=> D-mannose 6-phosphate (first step in the biosynthesis of activated mannose donors required for the biosynthesis of various glycoconjugates) [Garami 2001]
Substrates and products in Leishmania mexicana: D-fructose 6-phosphate <=> D-mannose 6-phosphate [Garami 2001]
Cloning in Leishmania mexicana: high level expression in Escherichia coli M15 as inclusion bodies [Garami 2001]
Application in Leishmania mexicana: pharmacology (the enzyme may be a target for anti-Leishmania drug development) [Garami 2001]
Names used in Leishmania mexicana: PMI [Garami 2001]

Protein in Pyrococcus furiosus: DSM 3638 [Mizanur 2009]
Substrates and products in Pyrococcus furiosus: alpha-D-fructose 6-phosphate <=> alpha-D-mannose 6-phosphate [Mizanur 2009]
Molecular weight in Pyrococcus furiosus: 53000 Da (SDS-PAGE) [Mizanur 2009]
Cloning in Pyrococcus furiosus: expressed in Escherichia coli BL21 Codon Plus (DE3)-RIPL strain [Mizanur 2009]
Purification in Pyrococcus furiosus: Ni-affinity column [Mizanur 2009]
Names used in Pyrococcus furiosus: Phosphomannose isomerase (type II phosphomannose isomerase, bifunctional phosphomannose isomerase/GDP-mannose pyrophosphorylase (manC), with both PMI (E.C. 5.3.1.8) and GMP (E.C.2.7.7.13) activities) [Mizanur 2009]

Protein in Brassica napus: different cultivars, gene pmi [Wallbraun 2009]
Natural substrates and products in Brassica napus: D-Mannose 6-phosphate <=> D-Fructose 6-phosphate [Wallbraun 2009]
Variants in Brassica napus: transformation of Brassica napus with gene pmi as a selectable marker, transformation via Agrobacterium tumefaciens in hypocotyl explants, overview [Wallbraun 2009]
Application in Brassica napus: analysis (development and optimization of a transformation method using the phosphomannose-isomerase gene pmi as a selectable marker for Brassica napus transformation via Agrobacterium tumefaciens, overview) [Wallbraun 2009]
Names used in Brassica napus: phosphomannose-isomerase [Wallbraun 2009]; PMI [Wallbraun 2009]

Protein in Photorhabdus luminescens: studied in [Amos 2011]
Function in Photorhabdus luminescens: malfunction (the manA-deficient mutant is unable to utilize D-mannose as a sole carbon source) [Amos 2011]; physiological function (phosphomannose isomerase has a major effect on the formation of a complete, branched extracellular polysaccharide. The manA gene influences biofilm maturation but not initial attachment) [Amos 2011]
Names used in Photorhabdus luminescens: ManA [Amos 2011]; Phosphomannose isomerase [Amos 2011]; PMI [Amos 2011]

Protein in Bos taurus: studied in [Noltmann 1972]
Substrates and products in Bos taurus: D-Mannose 6-phosphate -> D-Fructose 6-phosphate [Noltmann 1972]
Source tissue in Bos taurus: intestinal mucosa [Noltmann 1972]; muscle (skeletal) [Noltmann 1972]; testis [Noltmann 1972]

Protein in Bacillus amyloliquefaciens DSM 7: studied in [Sigdel 2015]
Substrates and products in Bacillus amyloliquefaciens DSM 7: D-Mannose 6-phosphate -> D-Fructose 6-phosphate [Sigdel 2015]; D-ribose -> D-ribulose (poor substrate) [Sigdel 2015]; L-ribulose -> L-ribose (poor substrate) [Sigdel 2015]; L-talose -> L-tagatose (poor substrate) [Sigdel 2015]

Protein in Rattus norvegicus: studied in [Noltmann 1972, Anjaneyulu 1981]
Substrates and products in Rattus norvegicus: D-Mannose 6-phosphate -> D-Fructose 6-phosphate [Noltmann 1972, Anjaneyulu 1981]
Source tissue in Rattus norvegicus: muscle (skeletal) [Noltmann 1972]; pancreatic islet [Anjaneyulu 1981]

Protein in Cyamopsis tetragonoloba: studied in [Lee 1984]
Substrates and products in Cyamopsis tetragonoloba: D-Mannose 6-phosphate -> D-Fructose 6-phosphate [Lee 1984]
Source tissue in Cyamopsis tetragonoloba: pod [Lee 1984]
Molecular weight in Cyamopsis tetragonoloba: 54000 Da (gel filtration) [Lee 1984]

Protein in Glycine max: studied in [Lee 1984]
Substrates and products in Glycine max: D-Mannose 6-phosphate -> D-Fructose 6-phosphate [Lee 1984]
Source tissue in Glycine max: pod [Lee 1984]
Molecular weight in Glycine max: 59000 Da (gel filtration) [Lee 1984]

Protein in Trigonella foenum-graecum: studied in [Lee 1984]
Substrates and products in Trigonella foenum-graecum: D-Mannose 6-phosphate -> D-Fructose 6-phosphate [Lee 1984]
Source tissue in Trigonella foenum-graecum: pod [Lee 1984]
Molecular weight in Trigonella foenum-graecum: 63000 Da (gel filtration) [Lee 1984]

Protein in Onchidium sp. / Oncidium hybrid cultivar: studied in [Thiruvengadam 2011]
Application in Onchidium sp. / Oncidium hybrid cultivar: biotechnology (the pmi/mannose selection system is highly efficient for producing transgenic Oncidium Gower Ramsey without using antibiotics or herbicides) [Thiruvengadam 2011]
Names used in Onchidium sp. / Oncidium hybrid cultivar: phosphomannose-isomerase [Thiruvengadam 2011]; PMI [Thiruvengadam 2011]

Protein in Cavia porcellus / Ovis aries: studied in [Noltmann 1972]
Substrates and products in Cavia porcellus / Ovis aries: D-Mannose 6-phosphate -> D-Fructose 6-phosphate [Noltmann 1972]
Source tissue in Cavia porcellus / Ovis aries: muscle (skeletal) [Noltmann 1972]

Protein in Klebsiella aerogenes: studied in [Noltmann 1972]
Natural substrates and products in Klebsiella aerogenes: constitutive enzyme [Noltmann 1972]
Substrates and products in Klebsiella aerogenes: D-Mannose 6-phosphate -> D-Fructose 6-phosphate [Noltmann 1972]

Protein in Mammalia: studied in [Noltmann 1972]
Natural substrates and products in Mammalia: D-Mannose 6-phosphate -> ? (channeling D-mannose 6-phosphate into glycolysis by isomerization to fructose 6-phosphate) [Noltmann 1972]
Substrates and products in Mammalia: D-Mannose 6-phosphate -> D-Fructose 6-phosphate [Noltmann 1972]

Protein in Microorganisms: studied in [Noltmann 1972]
Natural substrates and products in Microorganisms: D-Fructose 6-phosphate -> ? (mannose 6-phosphate produced in this manner can be incorporated via mannose 1-phosphate as intermediate into guanosine diphosphomannose which participates in numerous processes related to cell wall biosynthesis) [Noltmann 1972]
Substrates and products in Microorganisms: D-Mannose 6-phosphate -> D-Fructose 6-phosphate [Noltmann 1972]

Protein in Oryctolagus cuniculus: studied in [Noltmann 1972]
Substrates and products in Oryctolagus cuniculus: D-Mannose 6-phosphate -> D-Fructose 6-phosphate [Noltmann 1972]
Source tissue in Oryctolagus cuniculus: muscle [Noltmann 1972]

Protein in Mus musculus: studied in [Derossi 2006]
Variants in Mus musculus: ablation of enzyme gene, homozygous embryos die around E11.5. Supplementation with D-mannose hastened their death. Embryos show growth retardation and placental hyperplasia. More than 90% of embryos failed to form yolk sac vasculature, and 35% failed chorioallantoic fusion [Derossi 2006]
Names used in Mus musculus: MPI [Derossi 2006]

Protein in Streptomyces nodosus: studied in [Nic Lochlainn 2009]
Variants in Streptomyces nodosus: inactivation of the manA gene encoding phosphomannose isomerase results in production of amphotericins and their aglycones, 8-deoxyamphoteronolides. A double mutant lacking the phosphomannose isomerase and phosphomannomutase genes produces 8-deoxyamphoteronolides in good yields along with trace levels of glycosylated amphotericins [Nic Lochlainn 2009]
Application in Streptomyces nodosus: synthesis (inactivation of the manA gene encoding phosphomannose isomerase results in production of amphotericins and their aglycones, 8-deoxyamphoteronolides. A double mutant lacking the phosphomannose isomerase and phosphomannomutase genes produces 8-deoxyamphoteronolides in good yields along with trace levels of glycosylated amphotericins) [Nic Lochlainn 2009]

Protein in Sphingobium chungbukense DJ77: gene pmi [Tran 2009]
Natural substrates and products in Sphingobium chungbukense DJ77: D-Mannose 6-phosphate <=> D-Fructose 6-phosphate [Tran 2009]
Substrates and products in Sphingobium chungbukense DJ77: PMI is bifunctional possessing both mannose 6-phosphate isomerase and GDP-mannose diphosphorylase activities [Tran 2009]

Protein in Apis mellifera / Ascaris suum / Nakazawaea holstii: studied in [Noltmann 1972]
Substrates and products in Apis mellifera / Ascaris suum / Nakazawaea holstii: D-Mannose 6-phosphate -> D-Fructose 6-phosphate [Noltmann 1972]

Protein in Vigna angularis: studied in [Kato 2008]
Source tissue in Vigna angularis: cell suspension culture (growth on liquid and solid media, but no in presence of 90 mM mannose. After transfer of sucrose-grown cell onto medium containing mannose, cells grew little initially, but after a month lag period, they start to form callus colonies. Mannose-accomodated cells are capable of converting mannose to sucrose, with enhanced phosphomannose isomerase activity) [Kato 2008]

Protein in Alcaligenes sp. CGMCC2428: studied in [Li 2010]
Natural substrates and products in Alcaligenes sp. CGMCC2428: D-Mannose 6-phosphate <=> D-Fructose 6-phosphate [Li 2010]

Protein in Aspergillus fumigatus YJ-407: pmi1 (Q66WM4) (gene pmi1) [Fang 2009]
Natural substrates and products in Aspergillus fumigatus YJ-407: D-Mannose 6-phosphate <=> D-Fructose 6-phosphate [Fang 2009]

Protein in Pyrococcus horikoshii DSM 12428: PH0925 (O58649) (bifunctional enzyme with mannose-6-phosphate isomerase and sugar-1-phosphate nucleotidylyltransferase activities, EC 5.3.1.8 and EC 2.7.7.13, respectively) [Akutsu 2015]
Substrates and products in Pyrococcus horikoshii DSM 12428: beta-D-mannose 6-phosphate -> beta-D-fructose 6-phosphate [Akutsu 2015]

Protein in Candida albicans ATCC MYA-2876: PMI1 (P34948) [Ahmad 2018]
Substrates and products in Candida albicans ATCC MYA-2876: D-Mannose 6-phosphate <=> D-Fructose 6-phosphate [Ahmad 2018]

Protein in Jatropha curcas: studied in [Chen 2015]
Application in Jatropha curcas: synthesis (development of a agrobacterium-mediated Jatropha curcas transformation procedure using mannose 6-phosphate isomerase as a selectable marker. The transformation efficiency with mannose selection is twice that of kanamycin selection) [Chen 2015]

Substrates and products in Burkholderia cepacia IST408: D-Mannose 6-phosphate -> D-Fructose 6-phosphate [Sousa 2007a, Sousa 2007b]

Organism in Brassica rapa: expression in [Ku 2006]

Protein in Photorhabdus luminescens TT01: studied in [Amos 2011]

Substrates and products in Pyrococcus horikoshii ATCC 700860: beta-D-mannose 6-phosphate -> beta-D-fructose 6-phosphate [Akutsu 2015]

References:
[Noltmann 1972] Noltmann, E.A. Aldose-ketose isomerases (1972), The Enzymes, 3rd Ed. (Boyer, P. D. , ed. ), 6, 271-354.
[Anjaneyulu 1981] Anjaneyulu, R.; Anjaneyulu, K.; Carpinelli, A.R.; Sener, A.; Malaisse, W.J. The stimulus-secretion coupling of glucose-induced insulin release: enzymes of mannose metabolism in pancreatic islets (1981), Arch. Biochem. Biophys., 212, 54-62.
[Lee 1984] Lee, B.T.; Matheson, N.K. Phosphomannoisomerase and phosphoglucoisomerase in seeds of Cassia coluteoides and some other legumes that synthesize galactomannan (1984), Phytochemistry, 23, 983-987.
[Wells 1994] Wells, T.N.C.; Payton, M.A.; Proudfoot, A.E.I. Inhibition of phosphomannose isomerase by mercury ions (1994), Biochemistry, 33, 7641-7646.
[Proudfoot 1994b] Proudfoot, A.E.I.; Payton, M.A.; Wells, N.C. Purification and characterization of fungal and mammalian phosphomannose isomerases (1994), J. Protein Chem., 13, 619-627.
[Garami 2001] Garami, A.; Ilg, T. The role of phosphomannose isomerase in Leishmania mexicana glycoconjugate synthesis and virulence (2001), J. Biol. Chem., 276, 6566-6575.
[Derossi 2006] Derossi, C.; Bode, L.; Eklund, E.A.; Zhang, F.; Davis, J.A.; Westphal, V.; Wang, L.; Borowsky, A.D.; Freeze, H.H. Ablation of mouse phosphomannose isomerase (Mpi) causes mannose-6-phosphate accumulation, toxicity, and embryonic lethality (2006), J. Biol. Chem., 281, 5916-5927.
[Sousa 2007a] Sousa, S.A.; Moreira, L.M.; Wopperer, J.; Eberl, L.; Sa-Correia, I.; Leitao, J.H. The Burkholderia cepacia bceA gene encodes a protein with phosphomannose isomerase and GDP-D-mannose pyrophosphorylase activities (2007), Biochem. Biophys. Res. Commun., 353, 200-206.
[Ku 2006] Ku, J.; Park, Y.; Park, Y. A non-antibiotic selection system uses the phosphomannose-isomerase (PMI) gene for Agrobacterium-mediated transformation of Chinese cabbage (2006), J. Plant Biol., 49, 115-122.
[Sousa 2008] Sousa, S.A.; Moreira, L.M.; Leitao, J.H. Functional analysis of the Burkholderia cenocepacia J2315 BceAJ protein with phosphomannose isomerase and GDP-D-mannose pyrophosphorylase activities (2008), Appl. Microbiol. Biotechnol., 80, 1015-1022.
[Kato 2008] Kato, A.; Inouhe, M. Mannose accommodation of Vigna angularis cells on solid agar medium involves its possible conversion to sucrose mediated by enhanced phosphomannose isomerase activity (2008), J. Plant Res., 121, 339-349.
[Nic Lochlainn 2009] Nic Lochlainn, L.; Caffrey, P. Phosphomannose isomerase and phosphomannomutase gene disruptions in Streptomyces nodosus: impact on amphotericin biosynthesis and implications for glycosylation engineering (2009), Metab. Eng., 11, 40-47.
[Mizanur 2009] Mizanur, R.M.; Pohl, N.L.B. Phosphomannose isomerase/GDP-mannose pyrophosphorylase from Pyrococcus furiosus: a thermostable biocatalyst for the synthesis of guanidinediphosphate-activated and mannose-containing sugar nucleotides (2009), Org. Biomol. Chem., 7, 2135-2139.
[Li 2010] Li, H.; Xu, H.; Xu, H.; Li, S.; Ouyang, P.K. Biosynthetic pathway of sugar nucleotides essential for welan gum production in Alcaligenes sp. CGMCC2428 (2010), Appl. Microbiol. Biotechnol., 86, 295-303.
[Tran 2009] Tran, S.T.; Le, D.T.; Kim, Y.C.; Shin, M.; Choi, J.D. Cloning and characterization of phosphomannose isomerase from Sphingomonas chungbukensis DJ77 (2009), BMB Rep., 42, 523-528.
[Pichaud 2009] Pichaud, N.; Briatte, S.; Desrosiers, V.; Pellerin, J.; Fournier, M.; Blier, P. Metabolic capacities and immunocompetence of sea scallops (Placopecten magellanicus, gmelin) at different ages and life stages (2009), J. Shellfish Res., 28, 865-876.
[Fang 2009] Fang, W.; Yu, X.; Wang, B.; Zhou, H.; Ouyang, H.; Ming, J.; Jin, C. Characterization of the Aspergillus fumigatus phosphomannose isomerase Pmi1 and its impact on cell wall synthesis and morphogenesis (2009), Microbiology, 155, 3281-3293.
[Wallbraun 2009] Wallbraun, M.; Sonntag, K.; Eisenhauer, C.; Krzcal, G.; Wang, Y. Phosphomannose-isomerase (pmi) gene as a selectable marker for Agrobacterium-mediated transformation of rapeseed (2009), Plant Cell Tissue Organ Cult., 99, 345-351.
[Yeom 2011a] Yeom, S.J.; Seo, E.S.; Kim, B.N.; Kim, Y.S.; Oh, D.K. Characterization of a mannose-6-phosphate isomerase from Thermus thermophilus and increased L-ribose production by its R142N mutant (2011), Appl. Environ. Microbiol., 77, 762-767.
[Amos 2011] Amos, M.R.; Sanchez-Contreras, M.; Jackson, R.W.; Munoz-Berbel, X.; Ciche, T.A.; Yang, G.; Cooper, R.M.; Waterfield, N.R. Influence of the Photorhabdus luminescens phosphomannose isomerase gene, manA, on mannose utilization, exopolysaccharide structure, and biofilm formation (2011), Appl. Environ. Microbiol., 77, 776-785.
[Yeom 2011b] Yeom, S.J.; Kim, Y.S.; Lim, Y.R.; Jeong, K.W.; Lee, J.Y.; Kim, Y.; Oh, D.K. Molecular characterization of a novel thermostable mannose-6-phosphate isomerase from Thermus thermophilus (2011), Biochimie, 93, 1659-1667.
[Thiruvengadam 2011] Thiruvengadam, M.; Hsu, W.; Yang, C. Phosphomannose-isomerase as a selectable marker to recover transgenic orchid plants (Oncidium Gower Ramsey) (2011), Plant Cell Tissue Organ Cult., 104, 239-246.
[Wang 2014] Wang, X.; Zhang, S.; Hu, D.; Zhao, X.; Li, Y.; Liu, T.; Wang, J.; Hou, X.; Li, Y. BcPMI2, isolated from non-heading Chinese cabbage encoding phosphomannose isomerase, improves stress tolerance in transgenic tobacco (2014), Mol. Biol. Rep., 41, 2207-2216.
[Akutsu 2015] Akutsu, J.; Zhang, Z.; Morita, R.; Kawarabayasi, Y. Identification and characterization of a thermostable bifunctional enzyme with phosphomannose isomerase and sugar-1-phosphate nucleotidylyltransferase activities from a hyperthermophilic archaeon, Pyrococcus horikoshii OT3 (2015), Extremophiles, 19, 1077-1085.
[Sousa 2007b] Sousa, S.A.; Moreira, L.M.; Wopperer, J.; Eberl, L.; Sa-Correira, I.; Leitao, J.H. The Burkholderia cepacia bceA gene encodes a protein with phosphomannose isomerase and GDP-D-mannose pyrophosphorylase activities (2007), Biochem. Biophys. Res. Commun., 353, 200-206 .
[Ahmad 2018] Ahmad, L.; Plancqueel, S.; Dubosclard, V.; Lazar, N.; Ghattas, W.; Li de la Sierra-Gallay, I.; van Tilbeurgh, H.; Salmon, L. Crystal structure of phosphomannose isomerase from Candida albicans complexed with 5-phospho-D-arabinonhydrazide (2018), FEBS Lett., 592, 1667-1680 .
[Chen 2015] Chen, J.; Liu, B.; Lu, M.; Zhao, S.; Zhang, L. Improved genetic transformation of Jatropha curcas using phosphomannose isomerase as biosafe selectable marker (2015), J. Biobased Mat. Bioenergy, 9, 9-15 .
[Islam 2016] Islam, M.A.; Tchigvintsev, A.; Yim, V.; Savchenko, A.; Yakunin, A.F.; Mahadevan, R.; Edwards, E.A. Experimental validation of in silico model-predicted isocitrate dehydrogenase and phosphomannose isomerase from Dehalococcoides mccartyi (2016), Microb. Biotechnol., 9, 47-60 .
[Sigdel 2015] Sigdel, S.; Singh, R.; Kim, T.S.; Li, J.; Kim, S.Y.; Kim, I.W.; Jung, W.S.; Pan, C.H.; Kang, Y.C.; Lee, J.K. Characterization of a mannose-6-phosphate isomerase from Bacillus amyloliquefaciens and its application in fructose-6-phosphate production (2015), PLoS ONE, 10, e0131585 .
[Hu 2016] Hu, L.; Li, H.; Qin, R.; Xu, R.; Li, J.; Li, L.; Wei, P.; Yang, J. Plant phosphomannose isomerase as a selectable marker for rice transformation (2016), Sci. Rep., 6, 25921 .